Enzyme: diacylglycerol O-acyltransferase
EC 2.3.1.20
Class: Transferases > Acyltransferases > Transferring groups other than aminoacyl groups
Systematic name: acyl-CoA:1,2-diacyl-sn-glycerol O-acyltransferase
Also called: diglyceride acyltransferase; 1,2-diacylglycerol acyltransferase; diacylglycerol acyltransferase; diglyceride O-acyltransferase; palmitoyl-CoA-sn-1,2-diacylglycerol acyltransferase; acyl-CoA:1,2-diacylglycerol O-acyltransferase

## Reaction
  acyl-CoA + 1,2-diacyl-sn-glycerol = CoA + triacylglycerol

## Reactions in KEGG
  Long-chain acyl-CoA <=> Wax ester (R09474)
  Triacylglycerol + CoA <=> 1,2-Diacyl-sn-glycerol + Acyl-CoA (R02251)
  2,3-Dehydroacyl-CoA + 1,2-Diacyl-sn-glycerol <=> CoA + Triacylglycerol (R02694)

## Substrates
  acyl-CoA; 1,2-diacyl-sn-glycerol

## Products
  CoA; triacylglycerol

## Pathways
  Cutin, suberine and wax biosynthesis (map00073)
  Glycerolipid metabolism (map00561)
  Metabolic pathways (map01100)
  Biosynthesis of secondary metabolites (map01110)

## Comment
  Palmitoyl-CoA and other long-chain acyl-CoAs can act as donors.

## Orthologs
  diacylglycerol O-acyltransferase 2, plant (DGAT2, K22848): Arabidopsis DGAT2
  diacylglycerol O-acyltransferase / trehalose O-mycolyltransferase / mycolyltransferase Ag85 (fbp, K18851)
  diacylglycerol/phytol O-acyltransferase (K27539)
  diacylglycerol/phytol O-acyltransferase (PES, K27538): Arabidopsis PES1, AT3G02030, AT3G26820, PES2, AT5G41120, AT5G41130
  wax-ester synthase / diacylglycerol O-acyltransferase (WSD1, K15406): Arabidopsis AT1G72110, AT2G38995, AT3G49190, AT3G49200, AT3G49210, AT5G12420, AT5G16350, AT5G22490, WSD1, AT5G53380, FOP1
  2-acylglycerol O-acyltransferase 3 (MOGAT3, MGAT3, K14456): human MOGAT3
  diacylglycerol O-acyltransferase 1 (DGAT1, K11155): human DGAT1; Arabidopsis TAG1
  DGAT1/2-independent enzyme synthesizing storage lipids (TMEM68, DIESL, K29025): human TMEM68
  diacylglycerol O-acyltransferase 3, plant (DGAT3, K22849): Arabidopsis DGAT3
  diacylglycerol O-acyltransferase 2 (DGAT2, K11160): human DGAT2
  wax synthase / diacylglycerol O-acyltransferase (tgs, wax-dgat, K00635)

## History
  EC 2.3.1.20 created 1965

## References
  Coleman R and Bell RM. Triacylglycerol synthesis in isolated fat cells. Studies on the microsomal diacylglycerol acyltransferase activity using ethanol-dispersed diacylglycerols. J Biol Chem 251:4537-43 (1976) PMID:947894
  Grigor MR and Bell RM. Separate monoacylglycerol and diacylglycerol acyltransferases function in intestinal triacylglycerol synthesis. Biochim Biophys Acta 712:464-72 (1982) PMID:6289909
  Kawasaki T and Snyder F. Synthesis of a novel acetylated neutral lipid related to platelet-activating factor by acyl-CoA:1-O-alkyl-2-acetyl-sn-glycerol acyltransferase in HL-60 cells. J Biol Chem 263:2593-6 (1988) PMID:3422635
  WEISS SB et al. The enzymatic synthesis of triglycerides. J Biol Chem 235:40-4 (1960) PMID:13843753
